EC 2.1.1.355: [histone H3]-lysine9 N-trimethyltransferase (BRENDA) (part 2 of 3)
Reaction: 3 S-adenosyl-L-methionine + a [histone H3]-L-lysine9 = 3 S-adenosyl-L-homocysteine + a [histone H3]-N6,N6,N6-trimethyl-L-lysine9

Zhang, Y.; Xue, W.; Zhang, W.; Yuan, Y.; Zhu, X.; Wang, Q.; Wei, Y.; Yang, D.; Yang, C.; Chen, Y.; Sun, Y.; Wang, S.; Huang, K.; Zheng, L. Histone methyltransferase G9a protects against acute liver injury through GSTP1 (2019), Cell Death Differ., 27, 1243-1258 .
Organisms: Mus musculus
Protein: Ehmt2 (Q9Z148)
Natural substrates and products: 3 S-adenosyl-L-methionine + a [histone H3]-L-lysine9 -> 3 S-adenosyl-L-homocysteine + a [histone H3]-N6,N6,N6-trimethyl-L-lysine9 (overall reaction); S-adenosyl-L-methionine + a [histone H3]-L-lysine9 -> S-adenosyl-L-homocysteine + a [histone H3]-N6-methyl-L-lysine9; S-adenosyl-L-methionine + a [histone H3]-N6,N6-dimethyl-L-lysine9 -> S-adenosyl-L-homocysteine + a [histone H3]-N6,N6,N6-trimethyl-L-lysine9; S-adenosyl-L-methionine + a [histone H3]-N6-methyl-L-lysine9 -> S-adenosyl-L-homocysteine + a [histone H3]-N6,N6-dimethyl-L-lysine9
Function: malfunction (inhibiting the methyltransferase activity of the enzyme aggravates lipopolysaccharide-induced liver damage)
Source tissue: liver
Subunits: x * 130000, SDS-PAGE
Names used: G9a; histone methyltransferase

Au Yeung, W.K.; BrindAmour, J.; Hatano, Y.; Yamagata, K.; Feil, R.; Lorincz, M.C.; Tachibana, M.; Shinkai, Y.; Sasaki, H. Histone H3K9 methyltransferase G9a in oocytes is essential for preimplantation development but dispensable for CG methylation protection (2019), Cell Rep., 27, 282-293.e4 .
Organisms: Mus musculus
Protein: Ehmt2 (Q9Z148)
Natural substrates and products: 3 S-adenosyl-L-methionine + a [histone H3]-L-lysine9 -> 3 S-adenosyl-L-homocysteine + a [histone H3]-N6,N6,N6-trimethyl-L-lysine9 (overall reaction); S-adenosyl-L-methionine + a [histone H3]-L-lysine9 -> S-adenosyl-L-homocysteine + a [histone H3]-N6-methyl-L-lysine9; S-adenosyl-L-methionine + a [histone H3]-N6,N6-dimethyl-L-lysine9 -> S-adenosyl-L-homocysteine + a [histone H3]-N6,N6,N6-trimethyl-L-lysine9; S-adenosyl-L-methionine + a [histone H3]-N6-methyl-L-lysine9 -> S-adenosyl-L-homocysteine + a [histone H3]-N6,N6-dimethyl-L-lysine9
Function: physiological function (the enzyme regulates chromatin reorganization in mouse oocytes. Maternal enzyme is vital for proper chromosome segregation in preimplantation embryos)
Source tissue: oocyte
Names used: EHMT2; G9a; histone H3K9 methyltransferase

Papait, R.; Serio, S.; Pagiatakis, C.; Rusconi, F.; Carullo, P.; Mazzola, M.; Salvarani, N.; Miragoli, M.; Condorelli, G. Histone methyltransferase G9a is required for cardiomyocyte homeostasis and hypertrophy (2017), Circulation, 136, 1233-1246 .
Organisms: Mus musculus
Protein: Ehmt2 (Q9Z148)
Natural substrates and products: 3 S-adenosyl-L-methionine + a [histone H3]-L-lysine9 -> 3 S-adenosyl-L-homocysteine + a [histone H3]-N6,N6,N6-trimethyl-L-lysine9 (overall reaction); S-adenosyl-L-methionine + a [histone H3]-L-lysine9 -> S-adenosyl-L-homocysteine + a [histone H3]-N6-methyl-L-lysine9; S-adenosyl-L-methionine + a [histone H3]-N6,N6-dimethyl-L-lysine9 -> S-adenosyl-L-homocysteine + a [histone H3]-N6,N6,N6-trimethyl-L-lysine9; S-adenosyl-L-methionine + a [histone H3]-N6-methyl-L-lysine9 -> S-adenosyl-L-homocysteine + a [histone H3]-N6,N6-dimethyl-L-lysine9
Inhibitors (-): BIX-01294 (specific inhibitor)
Function: physiological function (the enzyme is required for cardiomyocyte homeostasis in the adult heart by mediating the repression of key genes regulating cardiomyocyte function via dimethylation of H3 lysine 9 and interaction with enhancer of zeste homolog 2, the catalytic subunit of polycomb repressive complex 2, and MEF2C-dependent gene expression by forming a complex with this transcription factor. The enzyme-MEF2C complex is required for the maintenance of heterochromatin needed for the silencing of developmental genes in the adult heart. The enzyme promotes cardiac hypertrophy by repressing antihypertrophic genes)
Source tissue: cardiomyocyte
Names used: EHMT2; G9a

Gu, Q.; Ji, T.; Sun, X.; Huang, H.; Zhang, H.; Lu, X.; Wu, L.; Huo, R.; Wu, H.; Gao, X. Histone H3 lysine 9 methyltransferase FvDim5 regulates fungal development, pathogenicity and osmotic stress responses in Fusarium verticillioides (2017), FEMS Microbiol. Lett., 364, fnx184 .
Organisms: Fusarium verticillioides, Fusarium verticillioides 7600
Protein: FVEG_08911 (W7MCU7) [Fusarium verticillioides, Fusarium verticillioides 7600]
Natural substrates and products: 3 S-adenosyl-L-methionine + a [histone H3]-L-lysine9 -> 3 S-adenosyl-L-homocysteine + a [histone H3]-N6,N6,N6-trimethyl-L-lysine9 (overall reaction) [Fusarium verticillioides, Fusarium verticillioides 7600]
Function: malfunction (an enzyme deletion mutant shows significant defects in conidiation, perithecium production and fungal virulence. Enzyme deletion results in increased tolerance to osmotic stresses and upregulated Hog1 phosphorylation) [Fusarium verticillioides]
Names used: Dim5 [Fusarium verticillioides]; histone H3 lysine 9 methyltransferase [Fusarium verticillioides]; KHMTase [Fusarium verticillioides]

Casciello, F.; Windloch, K.; Gannon, F.; Lee, J.S. Functional role of G9a histone methyltransferase in cancer (2015), Front. Immunol., 6, 487 .
Organisms: Mus musculus
Protein: Ehmt2 (Q9Z148)
Natural substrates and products: 3 S-adenosyl-L-methionine + a [histone H3]-L-lysine9 <=> 3 S-adenosyl-L-homocysteine + a [histone H3]-N6,N6,N6-trimethyl-L-lysine9 (overall reaction); the enzyme is automethylated at K239; S-adenosyl-L-methionine + a [histone H3]-L-lysine9 <=> S-adenosyl-L-homocysteine + a [histone H3]-N6-methyl-L-lysine9; S-adenosyl-L-methionine + a [histone H3]-N6,N6-dimethyl-L-lysine9 <=> S-adenosyl-L-homocysteine + a [histone H3]-N6,N6,N6-trimethyl-L-lysine9; S-adenosyl-L-methionine + a [histone H3]-N6-methyl-L-lysine9 <=> S-adenosyl-L-homocysteine + a [histone H3]-N6,N6-dimethyl-L-lysine9; S-adenosyl-L-methionine + ACINUS -> ?; S-adenosyl-L-methionine + CDYL1 -> ?; S-adenosyl-L-methionine + p53 -> ? (the enzyme is responsible for p53 methylation at lysine 373); S-adenosyl-L-methionine + reptin -> ? (the enzyme is responsible for reptin methylation at lysine 67); S-adenosyl-L-methionine + WIZ -> ?
Inhibitors (-): BIX-01294 (diazepin-quinazolin-amine derivative, specific competitive inhibitor); UNC0638; UNC0642
Function: malfunction (enzyme depletion results in embryonic lethality with severe differentiation defects in embryonic stem cells. Enzyme depletion inhibits cell proliferation in several cancer cell lines); physiological function (the enzyme is essential for the repression of developmental genes and is required during development)
Expression: up-regulated (the enzyme is overexpressed in a number of cancers, including esophageal squamous cell carcinoma, hepato-cellular carcinoma, aggressive lung cancer, brain cancer, multiple myeloma, and aggressive ovarian carcinoma)
Localisation: nucleus
Names used: EHMT2; G9a; H3K9 methyltransferase

Zhang, X.; Liu, X.; Zhao, Y.; Cheng, J.; Xie, J.; Fu, Y.; Jiang, D.; Chen, T. Histone H3 lysine 9 methyltransferase DIM5 is required for the development and virulence of Botrytis cinerea (2016), Front. Microbiol., 7, 1289 .
Organisms: Botrytis cinerea, Botrytis cinerea B05.10
Protein: BcDIM5 (A0A384JX50) [Botrytis cinerea, Botrytis cinerea B05.10]
Natural substrates and products: 3 S-adenosyl-L-methionine + a [histone H3]-L-lysine9 -> 3 S-adenosyl-L-homocysteine + a [histone H3]-N6,N6,N6-trimethyl-L-lysine9 (overall reaction) [Botrytis cinerea, Botrytis cinerea B05.10]; S-adenosyl-L-methionine + a [histone H3]-L-lysine9 -> S-adenosyl-L-homocysteine + a [histone H3]-N6-methyl-L-lysine9 [Botrytis cinerea, Botrytis cinerea B05.10]; S-adenosyl-L-methionine + a [histone H3]-N6,N6-dimethyl-L-lysine9 -> S-adenosyl-L-homocysteine + a [histone H3]-N6,N6,N6-trimethyl-L-lysine9 [Botrytis cinerea, Botrytis cinerea B05.10]; S-adenosyl-L-methionine + a [histone H3]-N6-methyl-L-lysine9 -> S-adenosyl-L-homocysteine + a [histone H3]-N6,N6-dimethyl-L-lysine9 [Botrytis cinerea, Botrytis cinerea B05.10]
Function: physiological function (the enzyme is essential for full virulence of Botrytis cinerea and plays an important role in growth and development) [Botrytis cinerea]
Source tissue: mycelium [Botrytis cinerea]
Names used: Dim5 [Botrytis cinerea]; H3K9 methyltransferase [Botrytis cinerea]; histone H3 lysine 9 methyltransferase [Botrytis cinerea]

Jang, S.; Kang, C.; Yang, H.S.; Jung, T.; Hebert, H.; Chung, K.Y.; Kim, S.J.; Hohng, S.; Song, J.J. Structural basis of recognition and destabilization of the histone H2B ubiquitinated nucleosome by the DOT1L histone H3 Lys79 methyltransferase (2019), Genes Dev., 33, 620-625 .
Organisms: Homo sapiens
Protein: DOT1L (Q8TEK3)
Natural substrates and products: 3 S-adenosyl-L-methionine + a [histone H3]-L-lysine9 -> 3 S-adenosyl-L-homocysteine + a [histone H3]-N6,N6,N6-trimethyl-L-lysine9 (overall reaction); S-adenosyl-L-methionine + a [histone H3]-L-lysine9 -> S-adenosyl-L-homocysteine + a [histone H3]-N6-methyl-L-lysine9; S-adenosyl-L-methionine + a [histone H3]-N6,N6-dimethyl-L-lysine9 -> S-adenosyl-L-homocysteine + a [histone H3]-N6,N6,N6-trimethyl-L-lysine9; S-adenosyl-L-methionine + a [histone H3]-N6-methyl-L-lysine9 -> S-adenosyl-L-homocysteine + a [histone H3]-N6,N6-dimethyl-L-lysine9; S-adenosyl-L-methionine + H2B ubiquitinated nucleosome -> ?
Activators (+): the enzyme activity is stimulated by histone H2B Lys120 ubiquitination
Variants: F326A (the mutant shows significantly reduced activity compared to the wild type enzyme); F326A (the mutation slightly decreases the enzyme activity); I290A (the mutant shows significantly reduced activity compared to the wild type enzyme); L284A (the mutant shows significantly reduced activity compared to the wild type enzyme); L329A (the mutant shows significantly reduced activity compared to the wild type enzyme); R282A (the mutation dramatically decreases the enzyme activity)
Purification: glutahione S-transferase affinity column chromatography, anion exchange column chromatography, and gel filtration
Names used: DOT1L; histone H3 Lys79 methyltransferase

Jin, W.; Shang, Y.; Peng, J.; Jiang, S. Histone H3 methyltransferase Suv39h1 prevents myogenic terminal differentiation by repressing MEF2 activity in muscle cells (2016), Int. J. Mol. Sci., 17, 1908 .
Organisms: Mus musculus
Protein: Suv39h1 (O54864)
Natural substrates and products: 3 S-adenosyl-L-methionine + a [histone H3]-L-lysine9 -> 3 S-adenosyl-L-homocysteine + a [histone H3]-N6,N6,N6-trimethyl-L-lysine9 (overall reaction); S-adenosyl-L-methionine + a [histone H3]-L-lysine9 -> S-adenosyl-L-homocysteine + a [histone H3]-N6-methyl-L-lysine9; S-adenosyl-L-methionine + a [histone H3]-N6,N6-dimethyl-L-lysine9 -> S-adenosyl-L-homocysteine + a [histone H3]-N6,N6,N6-trimethyl-L-lysine9; S-adenosyl-L-methionine + a [histone H3]-N6-methyl-L-lysine9 -> S-adenosyl-L-homocysteine + a [histone H3]-N6,N6-dimethyl-L-lysine9
Function: malfunction (enzyme knockdown stimulates myoblast differentiation); physiological function (the enzyme modulates myogenic gene expression and activation during skeletal muscle differentiation. The enzyme inhibits myoblast differentiation. The enzyme interacts with myocyte enhancer factor 2C directly and inhibits myocyte enhancer factor 2 transcription activity in a dose-dependent manner)
Expression: down-regulated (enzyme expression is decreased during myoblast differentiation)
Source tissue: C2C12 cell
Subunits: x * 43000, SDS-PAGE
Names used: H3-K9 methyltransferase; histone H3 methyltransferase; SUV39H1

Tachibana, M.; Sugimoto, K.; Fukushima, T.; Shinkai, Y. Set domain-containing protein, G9a, is a novel lysine-preferring mammalian histone methyltransferase with hyperactivity and specific selectivity to lysines 9 and 27 of histone H3 (2001), J. Biol. Chem., 276, 25309-25317 .
Organisms: Homo sapiens
Protein: EHMT2 (Q96KQ7)
Natural substrates and products: 3 S-adenosyl-L-methionine + a [histone H3]-L-lysine9 -> 3 S-adenosyl-L-homocysteine + a [histone H3]-N6,N6,N6-trimethyl-L-lysine9 (overall reaction); S-adenosyl-L-methionine + a [histone H3]-L-lysine9 -> S-adenosyl-L-homocysteine + a [histone H3]-N6-methyl-L-lysine9; S-adenosyl-L-methionine + a [histone H3]-N6,N6-dimethyl-L-lysine9 -> S-adenosyl-L-homocysteine + a [histone H3]-N6,N6,N6-trimethyl-L-lysine9; S-adenosyl-L-methionine + a [histone H3]-N6-methyl-L-lysine9 -> S-adenosyl-L-homocysteine + a [histone H3]-N6,N6-dimethyl-L-lysine9
Substrates and products: the enzyme is able to add methyl groups to lysine 27 as well as 9 in histone H3
Function: physiological function (the enzyme contributes to the regulation of chromatin structure)
Localisation: nucleus
Source tissue: HEK-293 cell
Cloning: expressed in Escherichia coli BL21 codon-plus RIL cells
Names used: G9a; lysine-preferring HMTase

Xiong, Y.; Li, F.; Babault, N.; Dong, A.; Zeng, H.; Wu, H.; Chen, X.; Arrowsmith, C.H.; Brown, P.J.; Liu, J.; Vedadi, M.; Jin, J. Discovery of potent and selective inhibitors for G9a-like protein (GLP) lysine methyltransferase (2017), J. Med. Chem., 60, 1876-1891 .
Organisms: Homo sapiens
Protein: EHMT2 (Q96KQ7)
Natural substrates and products: 3 S-adenosyl-L-methionine + a [histone H3]-L-lysine9 -> 3 S-adenosyl-L-homocysteine + a [histone H3]-N6,N6,N6-trimethyl-L-lysine9 (overall reaction); S-adenosyl-L-methionine + a [histone H3]-L-lysine9 -> S-adenosyl-L-homocysteine + a [histone H3]-N6-methyl-L-lysine9; S-adenosyl-L-methionine + a [histone H3]-N6,N6-dimethyl-L-lysine9 -> S-adenosyl-L-homocysteine + a [histone H3]-N6,N6,N6-trimethyl-L-lysine9 (preferred substrate); S-adenosyl-L-methionine + a [histone H3]-N6-methyl-L-lysine9 -> S-adenosyl-L-homocysteine + a [histone H3]-N6,N6-dimethyl-L-lysine9
Substrates and products: 3 S-adenosyl-L-methionine + biotinylated [histone H3]-L-lysine9 -> 3 S-adenosyl-L-homocysteine + biotinylated [histone H3]-N6-methyl-L-lysine9
Inhibitors (-): 2-(4,4-difluoropiperidin-1-yl)-6,7-dimethoxy-N-(1-methylpiperidin-4-yl)quinazolin-4-amine; 2-(4,4-difluoropiperidin-1-yl)-6-methoxy-N-[1-(propan-2-yl)piperidin-4-yl]-7-[3-(pyrrolidin-1-yl)propoxy]quinazolin-4-amine; 2-(azepan-1-yl)-6,7-dimethoxy-N-(1-methylpiperidin-4-yl)-quinazolin-4-amine; 2-cyclohexyl-6,7-dimethoxy-N-(1-methylpiperidin-4-yl)-quinazolin-4-amine; 2-cyclohexyl-6-methoxy-N-[1-(propan-2-yl)piperidin-4-yl]-7-[3-(pyrrolidin-1-yl)propoxy]quinazolin-4-amine (MS0124, selective inhibitor); 6,7-dimethoxy-2-(4-methyl-1,4-diazepan-1-yl)-N-(1-methylpiperidin-4-yl)quinazolin-4-amine; 6,7-dimethoxy-2-morpholino-N-(1-propylpiperidin-4-yl)-quinazolin-4-amine; 6,7-dimethoxy-N-(1-methylpiperidin-4-yl)-2-(piperidin-1-yl)-quinazolin-4-amine; 6,7-dimethoxy-N-(1-methylpiperidin-4-yl)-2-(pyrrolidin-1-yl)-quinazolin-4-amine; 6,7-dimethoxy-N-(1-methylpiperidin-4-yl)-2-(tetrahydro-2H-pyran-4-yl)quinazolin-4-amine; 6,7-dimethoxy-N-(1-methylpiperidin-4-yl)-2-morpholinoquinazolin-4-amine; 6,7-dimethoxy-N2-methyl-N4-(1-methylpiperidin-4-yl)-N2-pentyl-quinazoline-2,4-diamine; 6,7-dimethoxy-N4-(1-methylpiperidin-4-yl)-N2-pentylquinazoline-2,4-diamine; 6-ethoxy-7-methoxy-N-(1-methylpiperidin-4-yl)-2-morpholinoquinazolin-4-amine; 6-fluoro-7-methoxy-N-(1-methylpiperidin-4-yl)-2-morpholinoquinazolin-4-amine; 6-isopropoxy-7-methoxy-N-(1-methylpiperidin-4-yl)-2-morpholinoquinazolin-4-amine; 6-methoxy-7-methyl-N-(1-methylpiperidin-4-yl)-2-morpholinoquinazolin-4-amine; 7-ethoxy-6-methoxy-N-(1-methylpiperidin-4-yl)-2-morpholinoquinazolin-4-amine; 7-fluoro-6-methoxy-N-(1-methylpiperidin-4-yl)-2-morpholinoquinazolin-4-amine; 7-isopropoxy-6-methoxy-N-(1-methylpiperidin-4-yl)-2-morpholinoquinazolin-4-amine; 7-methoxy-6-methyl-N-(1-methylpiperidin-4-yl)-2-morpholinoquinazolin-4-amine; 7-[(5-aminopentyl)oxy]-N4-[1-(5-aminopentyl)piperidin-4-yl]-N2-[3-(dimethylamino)propyl]-6-methoxyquinazoline-2,4-diamine; 7-[2-[2-(dimethylamino)ethoxy]ethoxy]-6-methoxy-2-(4-methyl-1,4-diazepan-1-yl)-N-(1-methylpiperidin-4-yl)quinazolin-4-amine; 7-[3-(dimethylamino)propoxy]-6-methoxy-2-(4-methyl-1,4-diazepan-1-yl)-N-(1-methylpiperidin-4-yl)quinazolin-4-amine; BIX01294; E72 (i.e. 7-[(5-aminopentyl)oxy]-N4-[-1-(5-aminopentyl)piperidin-4-yl]-N2-[3-(dimethylamino)propyl]-6-methoxyquinazoline-2,4-diamine); N-(1-benzylpiperidin-4-yl)-6,7-dimethoxy-2-(4-methyl-1,4-diazepan-1-yl)quinazolin-4-amine; N-(1-cyclopropylpiperidin-4-yl)-6,7-dimethoxy-2-morpholinoquinazolin-4-amine; N-(1-ethylpiperidin-4-yl)-6,7-dimethoxy-2-morpholinoquinazolin-4-amine; N-(1-isopropylpiperidin-4-yl)-6,7-dimethoxy-2-morpholinoquinazolin-4-amine; N2-butyl-6,7-dimethoxy-N2-methyl-N4-(1-methylpiperidin-4-yl)-quinazoline-2,4-diamine; N2-heptyl-6,7-dimethoxy-N4-(1-methylpiperidin-4-yl)-quinazoline-2,4-diamine; N2-hexyl-6,7-dimethoxy-N2-methyl-N4-(1-methylpiperidin-4-yl)-quinazoline-2,4-diamine; N2-hexyl-6,7-dimethoxy-N4-(1-methylpiperidin-4-yl)quinazoline-2,4-diamine (MS012, selective inhibitor); UNC0224; UNC0321; UNC0638; UNC0642
Crystal structure: in complex with S-adenosyl-L-methionine and either 6,7-dimethoxy-N-(1-methylpiperidin-4-yl)-2-morpholinoquinazolin-4-amine or N2-hexyl-6,7-dimethoxy-N4-(1-methylpiperidin-4-yl)quinazoline-2,4-diamine, hanging drop vapor diffusion method, using 20% (w/v) PEG 20,000, 2% (v/v) 1,4-dioxane, 0.1 M bicine (pH 9.0)
Cloning: expressed in Escherichia coli BL21(DE3) cells
Purification: HiTrap chelating column chromatography and Superdex S200 gel filtration
Names used: EHMT2; G9a; KMT1C

Mueller, M.M.; Fierz, B.; Bittova, L.; Liszczak, G.; Muir, T.W. A two-state activation mechanism controls the histone methyltransferase Suv39h1 (2016), Nat. Chem. Biol., 12, 188-193 .
Organisms: Homo sapiens
Protein: SUV39H1 (O43463)
Natural substrates and products: 3 S-adenosyl-L-methionine + a [histone H3]-L-lysine9 -> 3 S-adenosyl-L-homocysteine + a [histone H3]-N6,N6,N6-trimethyl-L-lysine9 (overall reaction); S-adenosyl-L-methionine + a [histone H3]-L-lysine9 -> S-adenosyl-L-homocysteine + a [histone H3]-N6-methyl-L-lysine9; S-adenosyl-L-methionine + a [histone H3]-N6,N6-dimethyl-L-lysine9 -> S-adenosyl-L-homocysteine + a [histone H3]-N6,N6,N6-trimethyl-L-lysine9; S-adenosyl-L-methionine + a [histone H3]-N6-methyl-L-lysine9 -> S-adenosyl-L-homocysteine + a [histone H3]-N6,N6-dimethyl-L-lysine9
Metals and ions: Mg2+ (5 mM used in assay conditions)
Activators (+): the addition of an [histone H3]-N6,N6,N6-trimethyl-L-lysine9-containing peptide strongly enhances enzyme activity on unmodified chromatin
Cloning: expressed in Sf9 insect cells
Purification: anti-FLAG M2 affinity column chromatography
Names used: KMT1A; SUV39H1

Smolko, A.E.; Shapiro-Kulnane, L.; Salz, H.K. The H3K9 methyltransferase SETDB1 maintains female identity in Drosophila germ cells (2018), Nat. Commun., 9, 4155 .
Organisms: Drosophila melanogaster
Protein: egg (Q32KD2)
Natural substrates and products: 3 S-adenosyl-L-methionine + a [histone H3]-L-lysine9 -> 3 S-adenosyl-L-homocysteine + a [histone H3]-N6,N6,N6-trimethyl-L-lysine9 (overall reaction)
Function: malfunction (enzyme loss blocks germ cell differentiation); physiological function (female identity is secured by an H3K9me3 epigenetic pathway in which Sxl is the upstream female-specific regulator, SETDB1 is the required chromatin writer, and phf7 is one of the critical SETDB1 target genes. Germ cell specific loss of the H3K9me3 pathway members, the H3K9 methyltransferase SETDB1, WDE, and HP1a, leads to ectopic expression of genes, many of which are normally expressed in testis. SETDB1 controls the accumulation of H3K9me3 over a subset of these genes without spreading into neighboring loci)
Source tissue: germ cell
Names used: H3K9 methyltransferase; SETDB1

Akoury, E.; Ma, G.; Demolin, S.; Broenner, C.; Zocco, M.; Cirilo, A.; Ivic, N.; Halic, M. Disordered region of H3K9 methyltransferase Clr4 binds the nucleosome and contributes to its activity (2019), Nucleic Acids Res., 47, 6726-6736 .
Organisms: Schizosaccharomyces pombe
Natural substrates and products: 3 S-adenosyl-L-methionine + a [histone H3]-L-lysine9 -> 3 S-adenosyl-L-homocysteine + [histone H3]-N6,N6,N6-trimethyl-L-lysine9 (overall reaction); S-adenosyl-L-methionine + [histone H3]-L-lysine9 -> S-adenosyl-L-homocysteine + [histone H3]-N6-methyl-L-lysine9; S-adenosyl-L-methionine + [histone H3]-N6,N6-dimethyl-L-lysine9 -> S-adenosyl-L-homocysteine + [histone H3]-N6,N6,N6-trimethyl-L-lysine9; S-adenosyl-L-methionine + [histone H3]-N6-methyl-L-lysine9 -> S-adenosyl-L-homocysteine + [histone H3]-N6,N6-dimethyl-L-lysine9
Metals and ions: Mg2+ (1 mM used in assay conditions)
Inhibitors (-): RNA (the presence of RNA strongly inhibits enzyme activity in vitro)
Function: physiological function (the enzyme contributes to heterochromatin formation)
Subunits: x * 55920, calculated from amino acid sequence
Cloning: expressed in Escherichia coli BL21(DE3) cells
Purification: Ni-NTA column chromatography and Superdex S200 gel filtration
Names used: Clr4; H3K9 methyltransferase

Wojtala, M.; Macierzynska-Piotrowska, E.; Rybaczek, D.; Pirola, L.; Balcerczyk, A. Pharmacological and transcriptional inhibition of the G9a histone methyltransferase suppresses proliferation and modulates redox homeostasis in human microvascular endothelial cells (2018), Pharmacol. Res., 128, 252-263 .
Organisms: Homo sapiens
Protein: EHMT2 (Q96KQ7)
Inhibitors (-): BIX-01294; chaetocin
Function: malfunction (enzyme inhibition attenuates the proliferation of HMEC-1 cells, nuclear localization of phosphorylated checkpoint kinase 1, and induces cell cycle arrest in G1 phase); physiological function (the enzyme plays a role in the promotion of endothelial cell proliferation)
Source tissue: HMEC-1 cell; microvascular endothelial cell
Names used: G9a histone methyltransferase; G9a HMT

Riahi, H.; Brekelmans, C.; Foriel, S.; Merkling, S.H.; Lyons, T.A.; Itskov, P.M.; Kleefstra, T.; Ribeiro, C.; van Rij, R.P.; Kramer, J.M.; Schenck, A. The histone methyltransferase G9a regulates tolerance to oxidative stress-induced energy consumption (2019), PLoS Biol., 17, e2006146 .
Organisms: Drosophila melanogaster
Natural substrates and products: 3 S-adenosyl-L-methionine + a [histone H3]-L-lysine9 -> 3 S-adenosyl-L-homocysteine + a [histone H3]-N6,N6,N6-trimethyl-L-lysine9 (overall reaction)
Function: malfunction (during oxidative stress exposure, enzyme mutants show overactivation of stress response genes, rapid depletion of glycogen, and inability to access lipid energy stores); physiological function (the enzyme acts as a critical regulatory hub between the transcriptional and metabolic responses to oxidative stress)
Names used: G9a; H3K9 methyltransferase

Ishimoto, K.; Kawamata, N.; Uchihara, Y.; Okubo, M.; Fujimoto, R.; Gotoh, E.; Kakinouchi, K.; Mizohata, E.; Hino, N.; Okada, Y.; Mochizuki, Y.; Tanaka, T.; Hamakubo, T.; Sakai, J.; Kodama, T.; Inoue, T.; Tachibana, K.; Doi, T. Ubiquitination of lysine 867 of the human SETDB1 protein upregulates its histone H3 lysine 9 (H3K9) methyltransferase activity (2016), PLoS ONE, 11, e0165766 .
Organisms: Homo sapiens
Protein: SETDB1 (Q15047)
Natural substrates and products: 3 S-adenosyl-L-methionine + a [histone H3]-L-lysine9 -> 3 S-adenosyl-L-homocysteine + a [histone H3]-N6,N6,N6-trimethyl-L-lysine9 (overall reaction)
Source tissue: HEK-293 cell; HeLa cell
Post-translational modification: ubiquitination (ubiquitination of lysine 867 of the human SETDB1 protein upregulates its histone H3 lysine 9 methyltransferase activity)
Cloning: expressed in Sf9 insect cells
Purification: glutathione Sepharose 4B column chromatography
Names used: H3K9 methyltransferase; SETDB1 (SET domain, bifurcated 1)

Ho, J.C.; Abdullah, L.N.; Pang, Q.Y.; Jha, S.; Chow, E.K.; Yang, H.; Kato, H.; Poellinger, L.; Ueda, J.; Lee, K.L. Inhibition of the H3K9 methyltransferase G9A attenuates oncogenicity and activates the hypoxia signaling pathway (2017), PLoS ONE, 12, e0188051 .
Organisms: Homo sapiens
Protein: EHMT2 (Q96KQ7)
Natural substrates and products: 3 S-adenosyl-L-methionine + a [histone H3]-L-lysine9 -> 3 S-adenosyl-L-homocysteine + a [histone H3]-N6,N6,N6-trimethyl-L-lysine9 (overall reaction); S-adenosyl-L-methionine + a [histone H3]-L-lysine9 -> S-adenosyl-L-homocysteine + a [histone H3]-N6-methyl-L-lysine9; S-adenosyl-L-methionine + a [histone H3]-N6,N6-dimethyl-L-lysine9 -> S-adenosyl-L-homocysteine + a [histone H3]-N6,N6,N6-trimethyl-L-lysine9; S-adenosyl-L-methionine + a [histone H3]-N6-methyl-L-lysine9 -> S-adenosyl-L-homocysteine + a [histone H3]-N6,N6-dimethyl-L-lysine9
Inhibitors (-): BIX-01294
Function: malfunction (enzyme inhibition attenuates oncogenicity and activates the hypoxia signaling pathway); physiological function (the enzyme is a key mediator of oncogenic processes in breast cancer cells)
Source tissue: breast cancer cell; MCF-7 cell
Names used: G9a; H3K9 methyltransferase

Hachiya, R.; Shiihashi, T.; Shirakawa, I.; Iwasaki, Y.; Matsumura, Y.; Oishi, Y.; Nakayama, Y.; Miyamoto, Y.; Manabe, I.; Ochi, K.; Tanaka, M.; Goda, N.; Sakai, J.; Suganami, T.; Ogawa, Y. The H3K9 methyltransferase Setdb1 regulates TLR4-mediated inflammatory responses in macrophages (2016), Sci. Rep., 6, 28845 .
Organisms: Mus musculus
Protein: EHMT2 (Q96KQ7)
Function: malfunction (macrophage-specific enzyme-knockout mice exhibit higher serum interleukin-6 concentrations in response to lipopolysaccharide challenge and are more susceptible to endotoxin shock than wild type mice. Enzyme deficiency increases nuclear factor-kappaB p65 recruitment to the interleukin 6 promoter); physiological function (the enzyme regulates toll-like receptor 4-mediated inflammatory responses in macrophages. The enzyme is an epigenetic regulator of proinflammatory cytokine expression in macrophages. The enzyme suppresses transcriptional activity of interleukin 6 promoter)
Source tissue: macrophage
Subunits: x * 180000, SDS-PAGE
Names used: ESET; H3K9 methyltransferase; SETDB1

Pinheiro, I.; Margueron, R.; Shukeir, N.; Eisold, M.; Fritzsch, C.; Richter, F.M.; Mittler, G.; Genoud, C.; Goyama, S.; Kurokawa, M.; Son, J.; Reinberg, D.; Lachner, M.; Jenuwein, T. Prdm3 and Prdm16 are H3K9me1 methyltransferases required for mammalian heterochromatin integrity (2012), Cell, 150, 948-960 .
Organisms: Mus musculus
Protein: Suv39h1 (O54864)
Natural substrates and products: S-adenosyl-L-methionine + a [histone H3]-N6,N6-dimethyl-L-lysine9 -> S-adenosyl-L-homocysteine + a [histone H3]-N6,N6,N6-trimethyl-L-lysine9; S-adenosyl-L-methionine + a [histone H3]-N6-methyl-L-lysine9 -> S-adenosyl-L-homocysteine + a [histone H3]-N6,N6-dimethyl-L-lysine9
Function: physiological function (Prdm3 and Prdm16 are redundant histone H3K9me1-specific methyltransferases that direct cytoplasmic H3K9me1 methylation. H3K9me1 is converted in the nucleus to H3K9me3 by the Suv39h enzyme to reinforce heterochromatin. Suv39h double null immortalized mouse embryonic fibroblasts are depleted for nuclear H3K9me3. Simultaneous depletion of Prdm3 and Prdm16 abrogates H3K9me1 methylation, prevents Suv39h-dependent H3K9me3 trimethylation, and derepresses major satellite transcription)
Source tissue: fibroblast (embryonic fibrobast)
Names used: SUV39H1

Fritsch, L.; Robin, P.; Mathieu, J.R.; Souidi, M.; Hinaux, H.; Rougeulle, C.; Harel-Bellan, A.; Ameyar-Zazoua, M.; Ait-Si-Ali, S. A subset of the histone H3 lysine 9 methyltransferases Suv39h1, G9a, GLP, and SETDB1 participate in a multimeric complex (2010), Mol. Cell, 37, 46-56 .
Organisms: Homo sapiens
Protein: SUV39H1 (O43463)
Function: physiological function (histone H3K9 methyltransferases G9a/KMT1C, GLP/KMT1D, SETDB1/KMT1E, and Suv39h1/KMT1A, coexist in the same megacomplex. In Suv39h or G9a null cells, the remaining histone H3K9 methyltransferases are destabilized at the protein level, indicating. The four enzymes are recruited to major satellite repeats, a known Suv39h1 genomic target, but also to multiple G9a target genes. The four H3K9 histone H3K9 methyltransferases display a functional cooperation in the regulation of known G9a target genes)
Source tissue: HeLa cell
Names used: SUV39H1

Tzeng, T.Y.; Lee, C.H.; Chan, L.W.; Shen, C.K. Epigenetic regulation of the Drosophila chromosome 4 by the histone H3K9 methyltransferase dSETDB1 (2007), Proc. Natl. Acad. Sci. USA, 104, 12691-12696 .
Organisms: Drosophila melanogaster
Protein: egg (Q32KD2)
Substrates and products: L-lysyl9-[histone H3] + 3 S-adenosyl-L-methionine -> N6,N6,N6-trimethyl-L-lysyl9-[histone H3] + 3 S-adenosyl-L-homocysteine; SETDB1 specifically methylates H3K9, but not H3K4 or H3K27. SETDB1 methylates H3 to generate K9me1, K9me2, and K9me3 in a sequential manner
Function: physiological function (Drosophila melanogaster SETDB1 is an H3K9 methyltransferase and a pleiotropic regulator of the fly's development. Drosophila mutants hypomorphic or null in SETDB1 expression lose most of the H3K9 methylation as well as HP1-binding on the fourth chromosome. Binding of painting of fourth (POF), a fourth chromosome-specific protein, and the SETDB1-controlled H3K9 methylation of this chromosome are interdependent. POF and dSETDB1 interact with each other in vivo. The deregulation of H3K9 methylation, HP1-binding, and POF-binding result in a global reduction of gene expression from the fourth chromosome but not the other chromosomes. Deficiency of dSETDB1 also upregulates the expression of HP1)
Variants: C1197A (mutation of conserved residue within the SET domain, loss of catalytic activity)
Names used: SETDB1

Liu, T.; Zhang, P.; Li, T.; Chen, X.; Zhu, Z.; Lyu, Y.; Li, X.; Tian, X.; Zeng, W. SETDB1 plays an essential role in maintenance of gonocyte survival in pigs (2017), Reproduction, 154, 23-34 .
Organisms: Sus scrofa
Protein: SETDB1 (F1SS95)
Function: physiological function (knockdown of SETDB1 gene expression leads to gonocyte apoptosis and a decrease in H3K27me3, but no significant change in H3K9me3)
Localisation: cytoplasm (SETDB1 localizes strongly in cytoplasm); nucleus (SETDB1 localizes weakly in nuclei in GFRA1-positive spermatogonia)
Source tissue: germ; gonocyte (SETDB1 is strongly localized in gonocytes); testis (SETDB1 expression gradually increases during testis development)
Names used: SETDB1

Tsai, H.I.; Wu, Y.; Huang, R.; Su, D.; Wu, Y.; Liu, X.; Wang, L.; Xu, Z.; Pang, Y.; Sun, C.; He, C.; Shu, F.; Zhu, H.; Wang, D.; Cheng, F.; Huang, L.; Chen, H. PHF6 functions as a tumor suppressor by recruiting methyltransferase SUV39H1 to nucleolar region and offers a novel therapeutic target for PHF6-muntant leukemia (2022), Acta Pharm. Sin. B, 12, 1913-1927.
Organisms: Homo sapiens
Protein: SUV39H1 (O43463)
Function: drug target (HF6 recruits methyltransferase SUV39H1 to the nucleolar region in leukemia and provids a potential therapeutic target for PHF6-mutant leukemia); physiological function (PHF6 and SUV39H1 coordinately regulate cell proliferation in an interdependent manner.)
Localisation: nucleolus
Source tissue: bone marrow mononuclear cell
Names used: SUV39H1

Koryakov, D.E. Diversity and functional specialization of H3K9-specific histone methyltransferases (2024), Bioessays, 46, e2300163.
Organisms: Drosophila melanogaster, Homo sapiens, Mus musculus, Neurospora crassa, Neurospora crassa DSM 1257, Schizosaccharomyces pombe, Schizosaccharomyces pombe ATCC 24843
Protein: Su(var)3-9 (P45975) [Drosophila melanogaster]; SUV39H1 (O43463), SUV39H2 (Q9H5I1) [Homo sapiens]; Suv39h1 (O54864), Suv39h2 (Q9EQQ0) [Mus musculus]; dim-5 (Q8X225) [Neurospora crassa, Neurospora crassa DSM 1257]; clr4 (O60016) [Schizosaccharomyces pombe, Schizosaccharomyces pombe ATCC 24843]
Natural substrates and products: 3 S-adenosyl-L-methionine + a [histone H3]-L-lysine9 -> 3 S-adenosyl-L-homocysteine + a [histone H3]-N6,N6,N6-trimethyl-L-lysine9 (activity toward histones in chromatin. SUV39H1 trimethylates H3K9, thereby creating a binding site for HP1, which recruits SUV4-20H. This enzyme generates H4K20me3 using as a substrate the H4K20me1 generated by SET8. Consequently, SUV39H1 indirectly affects the methylation of H4K20 via two pathways: it modifies SET8, thereby enhancing its activity, and creates a site for the binding of SUV4-20H) [Homo sapiens]; 3 S-adenosyl-L-methionine + a [histone H3]-L-lysine9 -> 3 S-adenosyl-L-homocysteine + a [histone H3]-N6,N6,N6-trimethyl-L-lysine9 [Drosophila melanogaster]
Substrates and products: 3 S-adenosyl-L-methionine + a [histone H3]-L-lysine9 -> 3 S-adenosyl-L-homocysteine + a [histone H3]-N6,N6,N6-trimethyl-L-lysine9 (activity toward histones in chromatin) [Homo sapiens]; 3 S-adenosyl-L-methionine + a [histone H3]-L-lysine9 -> 3 S-adenosyl-L-homocysteine + a [histone H3]-N6,N6,N6-trimethyl-L-lysine9 (Su(var)3-9 is a di- and trimethyltransferase of H3K9) [Drosophila melanogaster]; Clr4 automethylates lysines K455 and K472 [Schizosaccharomyces pombe, Schizosaccharomyces pombe ATCC 24843]; the enzyme also methylates the non-histone substrates SET8 and DOT1L [Homo sapiens]; SUV39H2 is capable of automethylation. The enzyme also methylates the non-histone substrates LSD1 and SUV39H2 [Homo sapiens]
Function: malfunction (deletion of the clr4 gene eliminates H3K9me2/me3 but not H3K9me1, indicating the presence of another protein capable of monomethylating H3K9) [Schizosaccharomyces pombe]; metabolism (SUV39H1 trimethylates H3K9, thereby creating a binding site for HP1, which recruits SUV4-20H. This enzyme generates H4K20me3 using as a substrate the H4K20me1 generated by SET8. Consequently, SUV39H1 indirectly affects the methylation of H4K20 via two pathways: it modifies SET8, thereby enhancing its activity, and creates a site for the binding of SUV4-20H) [Homo sapiens]
Localisation: nucleus [Homo sapiens]
Post-translational modification: ubiquitination (the Clr4 molecule contains many lysine residues that can be ubiquitinated. Without this modification at position K109, K110, K113, or K114, the enzyme can dimethylate but loses the ability to trimethylate H3K9) [Schizosaccharomyces pombe]
Variants: F449Y (mutation blocks the conversion of H3K9me2 into H3K9me3) [Schizosaccharomyces pombe]
Names used: Clr4 [Schizosaccharomyces pombe]; Dim-5 [Neurospora crassa]; H3K9-specific histone methyltransferase [Schizosaccharomyces pombe, Neurospora crassa, Homo sapiens, Mus musculus, Drosophila melanogaster]; SU(VAR)3-9 [Drosophila melanogaster]; SUV39H1 [Homo sapiens, Mus musculus]; Suv39h2 [Homo sapiens, Mus musculus]